MNXR155738: Oxidation of fluvastatin to N-desisopropyl-fluvastatin in hepatocytes

Reaction: 3 S-adenosyl-L-homocysteine + 4 H(+) + O2 + NADPH + Fluvastatin = 3 S-adenosyl-L-methionine + NADP(+) + H2O2 + N-desisopropyl-fluvastatin
Mass and charge balanced.
Compounds:
- S-adenosyl-L-homocysteine (MNXM1102167; chebi:57856), C14H20N6O5S, charge 0, SMILES NC1=NC=NC2=C1N=CN2[C@@H]1O[C@H](CSCC[C@H]([NH3+])C(=O)[O-])[C@@H](O)[C@H]1O
- H(+) (MNXM1; mnx:PROTON), H, charge 1, SMILES [H+]
- O2 (MNXM735438; chebi:15379), O2, charge 0, SMILES O=O
- NADPH (MNXM738702; chebi:57783), C21H26N7O17P3, charge -4, SMILES NC(=O)C1=CN([C@@H]2O[C@H](COP(=O)([O-])OP(=O)([O-])OC[C@H]3O[C@@H](N4C=NC5=C4N=CN=C5N)[C@H](OP(=O)([O-])[O-])[C@@H]3O)[C@@H](O)[C@H]2O)C=CC1
- Fluvastatin (MNXM744699; biggM:fvs), C24H25FNNaO4, charge 0, SMILES CC(C)N1C2=CC=CC=C2C(C2=CC=C(F)C=C2)=C1C=CC(O)CC(O)CC(=O)O[Na]
- S-adenosyl-L-methionine (MNXM1363767; chebi:59789), C15H23N6O5S, charge 1, SMILES C[S+](CC[C@H]([NH3+])C(=O)[O-])C[C@H]1O[C@@H](N2C=NC3=C2N=CN=C3N)[C@H](O)[C@@H]1O
- NADP(+) (MNXM5; chebi:58349), C21H25N7O17P3, charge -3, SMILES NC(=O)C1=CC=C[N+]([C@@H]2O[C@H](COP(=O)([O-])OP(=O)([O-])OC[C@H]3O[C@@H](N4C=NC5=C4N=CN=C5N)[C@H](OP(=O)([O-])[O-])[C@@H]3O)[C@@H](O)[C@H]2O)=C1
- H2O2 (MNXM732620; chebi:16240), H2O2, charge 0, SMILES [H]OO[H]
- N-desisopropyl-fluvastatin (MNXM744688; biggM:desfvs), C21H19FNNaO4, charge 0, SMILES O=C(CC(O)CC(O)C=CC1=C(C2=CC=C(F)C=C2)C2=CC=CC=C2N1)O[Na]

The same reaction in each source database:
- BiGG DESFVShc (Oxidation of fluvastatin to N-desisopropyl-fluvastatin in hepatocytes): Nicotinamide adenine dinucleotide phosphate + 3 S-Adenosyl-L-methionine + Hydrogen peroxide + N-desisopropyl-fluvastatin = 4 H+ + Nicotinamide adenine dinucleotide phosphate - reduced + O2 O2 + 3 S-Adenosyl-L-homocysteine + Fluvastatin
